Organism: Homo sapiens
Source: DisGeNet, disease

Members (19):
- ARX, CDKL5, CRH, DNM1, GRIN2B, GUF1, HSD17B4, NTRK2, PIGA, PLCB1, POMC, SCN2A, SIK1, SPTAN1, ST3GAL3, STXBP1, TSC1, TSC2, UPB1

Category: West Syndrome